OR2L13
Organism: Homo sapiens
Protein name: Olfactory receptor 2L13

Ligands in cell-cell communication lists:
ZP3 (Zona pellucida sperm-binding protein 3): listed by NicheNet v1; predicted